Operon: nanXY
Species: Escherichia coli K-12 MG1655
Database: RegulonDB 14.5
Location: 4504058-4506405, forward strand
Promoter sequences: the transcription start is the capital letter

Genes in order:
1. nanX (b4279): 2,7-anhydro-N-acetylneuraminate transporter NanX
2. nanY (b4280): KpLE2 phage-like element; 2,7-anhydro-N-acetylneuraminate hydratase

Transcription units:
- nanX, nanY, from promoter yjhBp2 (sigma32), start -38 from nanX, sequence actggcgtatttgaagacaatataattatttctggatattgttgaggctccctaatatttActttaagggctatattagaa; repressed by NanR. Weak evidence, PMID 23935044.
- nanY, from promoter nanYp1 (sigma70), start -21 from nanY, sequence tgccttattaattttgttagttggttttgatattccaggtaaaatttataaactatccgtGgctaaatgattggaggcttt. Weak evidence, PMID 30536863.
- nanY, from promoter nanYp2 (sigma70), start -27 from nanY, sequence attctctgccttattaattttgttagttggttttgatattccaggtaaaatttataaactAtccgtggctaaatgattgga. Weak evidence, PMID 30536863.
